An enzyme

Reaction
  (1) 4-amino-2-methyl-5-(diphosphooxymethyl)pyrimidine + 2-[(2R,5Z)-2-carboxy-4-methylthiazol-5(2H)-ylidene]ethyl phosphate = diphosphate + thiamine phosphate + CO2
  (2) 4-amino-2-methyl-5-(diphosphooxymethyl)pyrimidine + 2-(2-carboxy-4-methylthiazol-5-yl)ethyl phosphate = diphosphate + thiamine phosphate + CO2
  (3) 4-amino-2-methyl-5-(diphosphooxymethyl)pyrimidine + 4-methyl-5-(2-phosphooxyethyl)thiazole = diphosphate + thiamine phosphate

Reactions in KEGG
  4-Amino-5-hydroxymethyl-2-methylpyrimidine diphosphate + 2-[(2R,5Z)-2-Carboxy-4-methylthiazol-5(2H)-ylidene]ethyl phosphate <=> Diphosphate + Thiamin monophosphate + CO2 (R11312)
  4-Amino-5-hydroxymethyl-2-methylpyrimidine diphosphate + 2-(2-Carboxy-4-methylthiazol-5-yl)ethyl phosphate <=> Thiamin monophosphate + Diphosphate + CO2 (R10712)
  4-Amino-5-hydroxymethyl-2-methylpyrimidine diphosphate + 4-Methyl-5-(2-phosphooxyethyl)thiazole <=> Diphosphate + Thiamin monophosphate (R03223)

Substrates
  4-amino-2-methyl-5-(diphosphooxymethyl)pyrimidine; 2-[(2R,5Z)-2-carboxy-4-methylthiazol-5(2H)-ylidene]ethyl phosphate; 2-(2-carboxy-4-methylthiazol-5-yl)ethyl phosphate; 4-methyl-5-(2-phosphooxyethyl)thiazole

Products
  diphosphate; thiamine phosphate; CO2

Pathways
  Thiamine metabolism (map00730)
  Metabolic pathways (map01100)

Name of this enzyme: thiamine phosphate synthase
EC 2.5.1.3
Class: Transferases > Transferring alkyl or aryl groups, other than methyl groups > Transferring alkyl or aryl groups, other than methyl groups (only sub-subclass identified to date)
Systematic name: 4-amino-2-methyl-5-(diphosphooxymethyl)pyrimidine:2-[(2R,5Z)-2-carboxy-4-methylthiazol-5(2H)-ylidene]ethyl phosphate 4-amino-2-methylpyrimidine-5-methenyltransferase (decarboxylating)
Also called: thiamine phosphate pyrophosphorylase; thiamine monophosphate pyrophosphorylase; TMP-PPase; thiamine-phosphate diphosphorylase; thiE (gene name); TH1 (gene name); THI6 (gene name); 2-methyl-4-amino-5-hydroxymethylpyrimidine-diphosphate:4-methyl-5-(2-phosphoethyl)thiazole 2-methyl-4-aminopyrimidine-5-methenyltransferase; 4-amino-2-methyl-5-diphosphomethylpyrimidine:2-[(2R,5Z)-2-carboxy-4-methylthiazol-5(2H)-ylidene]ethyl phosphate 4-amino-2-methylpyrimidine-5-methenyltransferase (decarboxylating)

Comment
  The enzyme catalyses the penultimate reaction in thiamine de novo biosynthesis, condensing the pyrimidine and thiazole components. The enzyme is thought to accept the product of EC 2.8.1.10, thiazole synthase, as its substrate. However, it has been shown that in some bacteria, such as Bacillus subtilis, an additional enzyme, thiazole tautomerase (EC 5.3.99.10) converts that compound into its tautomer 2-(2-carboxy-4-methylthiazol-5-yl)ethyl phosphate, and that it is the latter that serves as the substrate for the synthase. In addition to this activity, the enzyme participates in a salvage pathway, acting on 4-methyl-5-(2-phosphooxyethyl)thiazole, which is produced from thiamine degradation products. In yeast this activity is found in a bifunctional enzyme (THI6) and in the plant Arabidopsis thaliana the activity is part of a trifunctional enzyme (TH1).

Orthologs
  thiamine-phosphate pyrophosphorylase (thiE, K00788): E. coli thiE
  hydroxymethylpyrimidine kinase / phosphomethylpyrimidine kinase / thiamine-phosphate diphosphorylase (thiDN, K21219)
  thiamine-phosphate diphosphorylase (thiN, K21220)
  hydroxymethylpyrimidine kinase / phosphomethylpyrimidine kinase / thiamine-phosphate diphosphorylase (thiDE, K14153): Arabidopsis TH1
  thiamine-phosphate diphosphorylase / hydroxyethylthiazole kinase (THI6, K14154): budding yeast THI6

History
  EC 2.5.1.3 created 1965, modified 2015

References
  CAMIENER GW and BROWN GM. The biosynthesis of thiamine. 2. Fractionation of enzyme system and identification of thiazole monophosphate and thiamine monophosphate as intermediates. J Biol Chem 235:2411-7 (1960) PMID:13807175
  LEDER IG. The enzymatic synthesis of thiamine monophosphate. J Biol Chem 236:3066-71 (1961) PMID:14463407
  Kawasaki Y. Copurification of hydroxyethylthiazole kinase and thiamine-phosphate pyrophosphorylase of Saccharomyces cerevisiae: characterization of hydroxyethylthiazole kinase as a bifunctional enzyme in the thiamine biosynthetic pathway. J Bacteriol 175:5153-8 (1993) PMID:8394314
  Backstrom AD et al. Biosynthesis of thiamin I: the function of the thiE gene product. J Am Chem Soc 117:2351-2352 (1995)
  Chiu HJ et al. Crystal structure of thiamin phosphate synthase from Bacillus subtilis at 1.25 A  resolution. Biochemistry 38:6460-70 (1999) PMID:10350464
  Ajjawi I et al. Determination of the genetic, molecular, and biochemical basis of the Arabidopsis thaliana thiamin auxotroph th1. Arch Biochem Biophys 459:107-14 (2007) PMID:17174261
